Data on one enzyme class from the literature (BRENDA) (part 4 of 15)
Ki in Homo sapiens: inhibition kinetics [Weber 1989]; 0.00029 mM for thiazole-4-carboxamide adenine dinucleotide (versus inosine 5'-phosphate) [Weber 1989]; 0.00074 mM for thiazole-4-carboxamide adenine dinucleotide (versus NAD+) [Weber 1989]; 0.118 mM for xanthosine 5'-phosphate (versus inosine 5'-phosphate) [Weber 1989]; 0.23 mM for NADH (versus inosine 5'-phosphate) [Weber 1989]; 0.28 mM for xanthosine 5'-phosphate (versus NAD+) [Weber 1989]; 0.38 mM for NADH (versus NAD+) [Weber 1989]; 0.000075 mM for thiazole-4-carboxamide adenine dinucleotide [Yamada 1990]; 0.00058 mM for ribavirin 5'-monophosphate [Yamada 1990]; 0.085 mM for xanthosine 5'-phosphate [Yamada 1990]; 0.094 mM for NADH [Yamada 1990]; 0.03 mM for xanthosine 5'-phosphate [Holmes 1974]; 0.1 mM for GMP [Holmes 1974]; 0.53 mM for AMP [Holmes 1974]; wild type and mutants [Farazi 1997, Digits J.A.; Hedstrom L. 1999]; 1 mM for NAD+ (pH 8.0, 37°C, recombinant mutant R224P) [Mortimer 2005]; 2 mM for NAD+ (pH 8.0, 37°C, recombinant wild-type enzyme) [Mortimer 2005]; 4 mM for NAD+ (pH 8.0, 37°C, recombinant mutants D226N and V268I) [Mortimer 2005]; inhibition patterns, isozymes I and II [Franchetti 2005]; 0.00019 mM for thiazole-4-carboxamide adenine dinucleotide (isozyme IMPDH I) [Franchetti 2005]; 0.00024 mM for thiazole-4-carboxamide adenine dinucleotide (isozyme IMPDH II) [Franchetti 2005]; 0.00052 mM for 3'-methylthiazole-4-carboxamide adenine dinucleotide (isozyme IMPDH I) [Franchetti 2005]; 0.00066 mM for 3'-methylthiazole-4-carboxamide adenine dinucleotide (isozyme IMPDH II) [Franchetti 2005]; 0.0011 mM for 2'-methylthiazole-4-carboxamide adenine dinucleotide (isozyme IMPDH I) [Franchetti 2005]; 0.0014 mM for 2'-methylthiazole-4-carboxamide adenine dinucleotide (isozyme IMPDH II) [Franchetti 2005]; 0.000007 mM for 7-methoxy-6-(1,3-oxazol-5-yl)-2-phenylquinolin-4(1H)-one [Watterson 2003]; 0.02-0.037 mM for P1-(7-hydroxy-6-(ethyl-2-yl)-5-methoxy-4-methylphthalan-1-one)methylenephospho-P2-(adenosin-5'-yl)phosphonate (pH 8.0, 25°C) [Rejman 2006]; 0.06-0.087 mM for P1-(adenosine-5'-yl)methylenephospho-P2-(7-hydroxy-6-(ethyl-2-yl)-5-methoxy-4-methylphthalan-1-one)phosphonate (pH 8.0, 25°C) [Rejman 2006]; 0.25-0.33 mM for C2-mycophenolic adenine dinucleotide (pH 8.0, 25°C) [Rejman 2006]; 0.38-0.52 mM for C4-mycophenolic adenine dinucleotide (pH 8.0, 25°C) [Rejman 2006]; mycophenolic acid inhibition kinetics [Vethe 2006]; 0.01 mM for Mycophenolic acid (isoform IMPDH2, pH 8.0, 25°C) [Chen 2008]; 0.02 mM for P1-[7-hydroxy-6-(hydroxyethyl)-5-methoxy-4-methylphthtalan-1-one-2-yl]-P2-(2-ethyladenosin-5'-yl)methylenebis(phosphonate) (isoform IMPDH1, pH 8.0, 25°C) [Chen 2008]
Ki in Homo sapiens: 0.04 mM for Mycophenolic acid (isoform IMPDH1, pH 8.0, 25°C) [Chen 2008]; 0.04 mM for P1-[7-hydroxy-6-(hydroxyethyl)-5-methoxy-4-methylphthtalan-1-one-2-yl]-P2-(2-ethyladenosin-5'-yl)methylenebis(phosphonate) (isoform IMPDH2, pH 8.0, 25°C) [Chen 2008, Chen 2007a]; 0.07 mM for P1-[7-hydroxy-6-(hydroxyethyl)-5-methoxy-4-methylphthtalan-1-one-2-yl]-P2-(2-phenyladenosin-5'-yl)methylenebis(phosphonate) (isoform IMPDH1, pH 8.0, 25°C) [Chen 2008]; 0.11 mM for P1-[7-hydroxy-6-(hydroxyethyl)-5-methoxy-4-methylphthtalan-1-one-2-yl]-P2-(2-phenyladenosin-5'-yl)methylenebis(phosphonate) (isoform IMPDH2, pH 8.0, 25°C) [Chen 2008]; 0.17 mM for 9-(5-deoxy-5-([(([2-(4-hydroxy-6-methoxy-7-methyl-3-oxo-1,3-dihydro-2-benzofuran-5-yl)ethoxy]sulfonyl)methyl)sulfonyl]amino)-b-L-ribofuranosyl)-9H-purin-6-amine (isoform IMPDH2, pH 8.0, 25°C) [Chen 2008]; 0.18 mM for 9-(5-deoxy-5-([(([2-(4-hydroxy-6-methoxy-7-methyl-3-oxo-1,3-dihydro-2-benzofuran-5-yl)ethoxy]sulfonyl)methyl)sulfonyl]amino)-b-L-ribofuranosyl)-2-ethynyl-9H-purin-6-amine (isoform IMPDH2, pH 8.0, 25°C) [Chen 2008]; 0.25 mM for P1-[7-hydroxy-6-(hydroxyethyl)-5-methoxy-4-methylphthtalan-1-one-2-yl]-P2-(adenosin-5'-yl)methylenebis(phosphonate) (isoform IMPDH2, pH 8.0, 25°C) [Chen 2008]; 0.31 mM for 9-(5-deoxy-5-([(([2-(4-hydroxy-6-methoxy-7-methyl-3-oxo-1,3-dihydro-2-benzofuran-5-yl)ethoxy]sulfonyl)methyl)sulfonyl]amino)-b-L-ribofuranosyl)-2-phenyl-9H-purin-6-amine (isoform IMPDH2, pH 8.0, 25°C) [Chen 2008]; 0.33 mM for P1-[7-hydroxy-6-(hydroxyethyl)-5-methoxy-4-methylphthtalan-1-one-2-yl]-P2-(adenosin-5'-yl)methylenebis(phosphonate) (isoform IMPDH1, pH 8.0, 25°C) [Chen 2008]; 0.35 mM for 9-(5-deoxy-5-([(([2-(4-hydroxy-6-methoxy-7-methyl-3-oxo-1,3-dihydro-2-benzofuran-5-yl)ethoxy]sulfonyl)methyl)sulfonyl]amino)-b-L-ribofuranosyl)-9H-purin-6-amine (isoform IMPDH1, pH 8.0, 25°C) [Chen 2008]; 0.44 mM for 9-(5-deoxy-5-([(([2-(4-hydroxy-6-methoxy-7-methyl-3-oxo-1,3-dihydro-2-benzofuran-5-yl)ethoxy]sulfonyl)methyl)sulfonyl]amino)-b-L-ribofuranosyl)-2-ethyl-9H-purin-6-amine (isoform IMPDH2, pH 8.0, 25°C) [Chen 2008]; 0.52 mM for 9-(5-deoxy-5-([(([2-(4-hydroxy-6-methoxy-7-methyl-3-oxo-1,3-dihydro-2-benzofuran-5-yl)ethoxy]sulfonyl)methyl)sulfonyl]amino)-b-L-ribofuranosyl)-2-ethynyl-9H-purin-6-amine (isoform IMPDH1, pH 8.0, 25°C) [Chen 2008]; 0.66 mM for 9-(5-deoxy-5-([(([2-(4-hydroxy-6-methoxy-7-methyl-3-oxo-1,3-dihydro-2-benzofuran-5-yl)ethoxy]sulfonyl)methyl)sulfonyl]amino)-b-L-ribofuranosyl)-2-phenyl-9H-purin-6-amine (isoform IMPDH1, pH 8.0, 25°C) [Chen 2008]
Ki in Homo sapiens: 0.82 mM for 9-(5-deoxy-5-([(([2-(4-hydroxy-6-methoxy-7-methyl-3-oxo-1,3-dihydro-2-benzofuran-5-yl)ethoxy]sulfonyl)methyl)sulfonyl]amino)-b-L-ribofuranosyl)-2-ethyl-9H-purin-6-amine (isoform IMPDH1, pH 8.0, 25°C) [Chen 2008]; 0.000001 mM for P1-(tiazofurin-5'-yl)-P2-(2-ethyladenosin-5'-yl) diphosphate (isoform IMPDH1, pH 8.0, 25°C) [Chen 2007a]; 0.000007 mM for P1-(tiazofurin-5'-yl)-P2-(2-aminoadenosin-5'-yl) diphosphate (isoform IMPDH1, pH 8.0, 25°C) [Chen 2007a]; 0.00001 mM for P1-(tiazofurin-5'-yl)-P2-(2-ethynyladenosin-5'-yl) diphosphate (isoform IMPDH1, pH 8.0, 25°C) [Chen 2007a]; 0.000014 mM for P1-(tiazofurin-5'-yl)-P2-(2-ethyladenosin-5'-yl) diphosphate (isoform IMPDH2, pH 8.0, 25°C) [Chen 2007a]; 0.000019 mM for P1-(tiazofurin-5'-yl)-P2-(2-iodoadenosin-5'-yl) diphosphate (isoform IMPDH1, pH 8.0, 25°C) [Chen 2007a]; 0.00002 mM for P1-(tiazofurin-5'-yl)-P2-(2-phenyladenosin-5'-yl) diphosphate (isoform IMPDH1, pH 8.0, 25°C) [Chen 2007a]; 0.000027 mM for P1-(tiazofurin-5'-yl)-P2-(2-aminoadenosin-5'-yl) diphosphate (isoform IMPDH2, pH 8.0, 25°C) [Chen 2007a]; 0.000049 mM for P1-(tiazofurin-5'-yl)-P2-(2-ethynyladenosin-5'-yl) diphosphate (isoform IMPDH2, pH 8.0, 25°C) [Chen 2007a]; 0.000084 mM for P1-(tiazofurin-5'-yl)-P2-(2-iodoadenosin-5'-yl) diphosphate (isoform IMPDH2, pH 8.0, 25°C) [Chen 2007a]; 0.00011 mM for P1-(tiazofurin-5'-yl)-P2-(adenosin-5'-yl) diphosphate (isoform IMPDH1, pH 8.0, 25°C) [Chen 2007a]; 0.00011 mM for P1-(tiazofurin-5'-yl)-P2-(adenosin-5'-yl) diphosphate (isoform IMPDH2, pH 8.0, 25°C) [Chen 2007a]; 0.000143 mM for P1-(tiazofurin-5'-yl)-P2-(2-phenyladenosin-5'-yl) diphosphate (isoform IMPDH2, pH 8.0, 25°C) [Chen 2007a]; 0.00001 mM for Mycophenolic acid (isoform IMPDH2, pH 8.0, 25°C) [Chen 2007b]; 0.00003 mM for mycophenolic hydroxamic acid (isoform IMPDH2, pH 8.0, 25°C) [Chen 2007b]; 0.00004 mM for Mycophenolic acid (isoform IMPDH1, pH 8.0, 25°C) [Chen 2007b]; 0.00007 mM for mycophenolic hydroxamic acid (isoform IMPDH1, pH 8.0, 25°C) [Chen 2007b]; 0.0004 mM for (5E)-N-hydroxy-7-(4-hydroxy-6-methoxy-7-methyl-3-oxo-1,3-dihydro-2-benzofuran-5-yl)-5-methylhept-5-enamide (isoform IMPDH1, pH 8.0, 25°C) [Chen 2007b]; 0.0011 mM for (5E)-N-hydroxy-7-(4-hydroxy-6-methoxy-7-methyl-3-oxo-1,3-dihydro-2-benzofuran-5-yl)-5-methylhept-5-enamide (isoform IMPDH2, pH 8.0, 25°C) [Chen 2007b]; 0.0017 mM for N-hydroxy-N'-[3-methoxy-4-(1,3-oxazol-2-yl)phenyl]octanediamide (isoform IMPDH2, pH 8.0, 25°C) [Chen 2007b]; 0.005 mM for N-hydroxy-N'-[3-methoxy-4-(1,3-oxazol-2-yl)phenyl]octanediamide (isoform IMPDH1, pH 8.0, 25°C) [Chen 2007b]
Ki in Homo sapiens: 0.011 mM for Mycophenolic acid (wild-type, 37°C, pH 8.0) [Wang 2007]; 0.0182 mM for Mycophenolic acid (mutant L263F, 37°C, pH 8.0) [Wang 2007]; 0.000095 mM for P1-(thiazofurin-5'-yl)-P2-(adenosyl-5'-yl)-alpha,beta-methylene diphosphate (type 1 isozyme) [Pimkin 2009a]; 0.00014 mM for P1-(thiazofurin-5'-yl)-P2-(adenosyl-5'-yl)-alpha,beta-methylene diphosphate (type 2 isozyme) [Pimkin 2009a]; 0.00039 mM for ribavirin monophosphate (type 2 isozyme) [Pimkin 2009a]; 0.00065 mM for ribavirin monophosphate (type 1 isozyme) [Pimkin 2009a]; 0.0011 mM for Mycophenolic acid (type 1 isozyme) [Pimkin 2009a]; 0.0039 mM for mizoribine monophosphate (type 2 isozyme) [Pimkin 2009a]; 0.006 mM for Mycophenolic acid (type 2 isozyme) [Pimkin 2009a]; 0.0082 mM for mizoribine monophosphate (type 1 isozyme) [Pimkin 2009a]; 0.000001 mM for imidazo[4,5-e][1,4]diazapine [Hedstrom 2009]; 0.000006 mM for VX-148 [Hedstrom 2009]; 0.000006 mM for AVN944 [Hedstrom 2009]; 0.000007 mM for merimepodib [Hedstrom 2009]; 0.000008 mM for mizoribine [Hedstrom 2009]; 0.000014 mM for VX-148 [Hedstrom 2009]; 0.00002 mM for Selenazofurin (with inosine 5'-phosphate as substrate) [Hedstrom 2009]; 0.00003 mM for Selenazofurin (with inosine 5'-phosphate as substrate) [Hedstrom 2009]; 0.00043 mM for tiazofurin (with inosine 5'-phosphate as substrate) [Hedstrom 2009]; 0.00043 mM for TFAD (with inosine 5'-phosphate as substrate) [Hedstrom 2009]; 0.00058 mM for SFAD (with inosine 5'-phosphate as substrate) [Hedstrom 2009]; 0.0007 mM for tiazofurin (with inosine 5'-phosphate as substrate) [Hedstrom 2009]; 0.0007 mM for TFAD (with inosine 5'-phosphate as substrate) [Hedstrom 2009]; 0.0011 mM for SFAD (with inosine 5'-phosphate as substrate) [Hedstrom 2009]; 0.003 mM for eicosadienoic acid [Hedstrom 2009]; 0.016 mM for EICARMP [Hedstrom 2009]; 0.038 mM for FFAD (with inosine 5'-phosphate as substrate) [Hedstrom 2009]; 0.056 mM for FFAD (with inosine 5'-phosphate as substrate) [Hedstrom 2009]; 0.078 mM for 6-chloroinosine 5'-phosphate [Hedstrom 2009]; 1.3 mM for tiazofurin [Hedstrom 2009]; 8.8 mM for ADP [Hedstrom 2009]; 0.0000508 mM for Mycophenolic acid (in the presence of NAD+) [Gensburger 2009]; 0.0000577 mM for Mycophenolic acid (in the presence of inosine 5'-phosphate) [Gensburger 2009]; 0.000382 mM for mycophenolic acid-acyl-glucuronide (in the presence of NAD+) [Gensburger 2009]; 0.000511 mM for mycophenolic acid-acyl-glucuronide (in the presence of inosine 5'-phosphate) [Gensburger 2009]
Ki in Homo sapiens: 0.000007 mM for Mycophenolic acid (against type II isoform) [Shu 2008]; 0.000007 mM for VX-497 (type I isoform) [Shu 2008]; 0.00001 mM for VX-497 (against type II isoform) [Shu 2008]; 0.00002 mM for Mycophenolic acid (against IMPDH in general) [Shu 2008]; 0.000033 mM for Mycophenolic acid (type I isoform) [Shu 2008]; 0.000034 mM for 6-((E)-4-(((1-(50-deoxy-adenosin-50-yl)-1H-1,2,3-triazol-4-yl)-methyl)amino)-3-methylbut-2-en-1-yl)-7-hydroxy-5-methoxy-4-methylisobenzofuran-1(3H)-one (pH 8.0, 25°C) [Chen 2010]; 0.000044 mM for 6-((E)-4-(4-(adenosin-50-yl)methyl-1H-1,2,3-triazol-1-yl)-3-methylbut-2-en-1-yl)-7-hydroxy-5-methoxy-4-methylisobenzofuran-1(3H)-one (pH 8.0, 25°C) [Chen 2010]; 0.00007 mM for 6-((E)-4-(4-(adenosin-50-yl)methyl-1H-1,2,3-triazol-1-yl)-3-methylbut-2-en-1-yl)-7-hydroxy-5-methoxy-4-methylisobenzofuran-1(3H)-one (pH 8.0, 25°C) [Chen 2010]; 0.000077 mM for 6-((E)-4-(((1-(50-deoxy-adenosin-50-yl)-1H-1,2,3-triazol-4-yl)-methyl)amino)-3-methylbut-2-en-1-yl)-7-hydroxy-5-methoxy-4-methylisobenzofuran-1(3H)-one (pH 8.0, 25°C) [Chen 2010]; 0.000007 mM for Mycophenolic acid (isoform IMPDH2, at pH 8.0 and 25°C) [Lee 2020]; 0.00013 mM for (4E)-N-(4-chlorophenyl)-6-(4-hydroxy-6-methoxy-7-methyl-3-oxo-1,3-dihydro-2-benzofuran-5-yl)-4-methylhex-4-enamide (at pH 8.0 and 25°C) [Lee 2020]; 0.00023 mM for (4E)-N-[4-chloro-3-(trifluoromethyl)phenyl]-6-(4-hydroxy-6-methoxy-7-methyl-3-oxo-1,3-dihydro-2-benzofuran-5-yl)-4-methylhex-4-enamide (at pH 8.0 and 25°C) [Lee 2020]; 0.00027 mM for (4E)-N-(4-fluorophenyl)-6-(4-hydroxy-6-methoxy-7-methyl-3-oxo-1,3-dihydro-2-benzofuran-5-yl)-4-methylhex-4-enamide (at pH 8.0 and 25°C) [Lee 2020]; 0.00029 mM for N-(4-chlorophenyl)-4-(4-hydroxy-6-methoxy-7-methyl-3-oxo-1,3-dihydro-2-benzofuran-5-yl)butanamide (at pH 8.0 and 25°C) [Lee 2020]; 0.00034 mM for (4E)-N-(3,4-dichlorophenyl)-6-(4-hydroxy-6-methoxy-7-methyl-3-oxo-1,3-dihydro-2-benzofuran-5-yl)-4-methylhex-4-enamide (at pH 8.0 and 25°C) [Lee 2020]; 0.00035 mM for (4E)-N-(4-chloro-3-methoxyphenyl)-6-(4-hydroxy-6-methoxy-7-methyl-3-oxo-1,3-dihydro-2-benzofuran-5-yl)-4-methylhex-4-enamide (at pH 8.0 and 25°C) [Lee 2020]; 0.00035 mM for (4E)-N-(4-cyanophenyl)-6-(4-hydroxy-6-methoxy-7-methyl-3-oxo-1,3-dihydro-2-benzofuran-5-yl)-4-methylhex-4-enamide (at pH 8.0 and 25°C) [Lee 2020]; 0.0004 mM for (4E)-6-(4-hydroxy-6-methoxy-7-methyl-3-oxo-1,3-dihydro-2-benzofuran-5-yl)-4-methyl-N-[4-(trifluoromethyl)phenyl]hex-4-enamide (at pH 8.0 and 25°C) [Lee 2020]; 0.00046 mM for N-[4-chloro-3-(trifluoromethyl)phenyl]-3-[(1R,2S)-2-[(4-hydroxy-6-methoxy-7-methyl-3-oxo-1,3-dihydro-2-benzofuran-5-yl)methyl]-1-methylcyclopropyl]propanamide (at pH 8.0 and 25°C) [Lee 2020]
Ki in Homo sapiens: 0.00055 mM for (2E)-N-(4-chlorophenyl)-4-(4-hydroxy-6-methoxy-7-methyl-3-oxo-1,3-dihydro-2-benzofuran-5-yl)but-2-enamide (at pH 8.0 and 25°C) [Lee 2020]; 0.0008 mM for N-(4-chlorophenyl)-2-(4-hydroxy-6-methoxy-7-methyl-3-oxo-1,3-dihydro-2-benzofuran-5-yl)acetamide (at pH 8.0 and 25°C) [Lee 2020]; 0.00087 mM for 3-(4-hydroxy-6-methoxy-7-methyl-3-oxo-1,3-dihydro-2-benzofuran-5-yl)propyl (4-chlorophenyl)carbamate (at pH 8.0 and 25°C) [Lee 2020]; 0.0014 mM for N-[4-chloro-3-(trifluoromethyl)phenyl]-3-[(1S,2R)-2-[(4-hydroxy-6-methoxy-7-methyl-3-oxo-1,3-dihydro-2-benzofuran-5-yl)methyl]-1-methylcyclopropyl]propanamide (at pH 8.0 and 25°C) [Lee 2020]; 0.000013 mM for oxanosine monophosphate (at pH 8.0 and 25°C) [Yu 2019]; 0.037 mM for GMP (at pH 8.0 and 25°C) [Yu 2019]
IC50 in Homo sapiens: 0.000008 mM for 7-methoxy-6-(1,3-oxazol-5-yl)-2-phenoxyquinolin-4(1H)-one (isozyme IMPDH II IC50: 8 nM) [Iwanowicz 2003]; 0.00001 mM for N-tert-butyl-N'-[3-methoxy-4-(1,3-oxazol-5-yl)phenyl]ethanediamide (isozyme IMPDH II IC50: 10 nM) [Iwanowicz 2003]; 0.000016 mM for N-[2-(2-[[3-methoxy-4-(1,3-oxazol-5-yl)phenyl]amino]-1,3-oxazol-5-yl)phenyl]-N-methyl-3-morpholin-4-ylpropanamide (isozyme IMPDH II IC50: 16 nM) [Iwanowicz 2003]; 0.000019 mM for 1-[3-methoxy-4-(1,3-oxazol-5-yl)phenyl]-3-(3-methylphenyl)urea (isozyme IMPDH II IC50: 19 nM) [Iwanowicz 2003]; 0.00002 mM for N-[3-methoxy-4-(1,3-oxazol-5-yl)phenyl]-5-phenyl-1,3-oxazol-2-amine (isozyme IMPDH II IC50: 20 nM) [Iwanowicz 2003]; 0.000021 mM for 3-hydroxy-N-[2-(2-[[3-methoxy-4-(1,3-oxazol-5-yl)phenyl]amino]-1,3-oxazol-5-yl)phenyl]-N-methylpropanamide (isozyme IMPDH II IC50: 21 nM) [Iwanowicz 2003]; 0.000021 mM for N-[2-(2-[[3-bromo-4-(1,3-oxazol-5-yl)phenyl]amino]-1,3-oxazol-5-yl)phenyl]-N-methyl-3-morpholin-4-ylpropanamide (isozyme IMPDH II IC50: 21 nM) [Iwanowicz 2003]; 0.000021 mM for N-[2-(2-[[3-ethyl-4-(1,3-oxazol-5-yl)phenyl]amino]-1,3-oxazol-5-yl)phenyl]-N-methyl-3-morpholin-4-ylpropanamide (isozyme IMPDH II IC50: 21 nM) [Iwanowicz 2003]; 0.000028 mM for (2E)-3-furan-2-yl-N-[3-methoxy-4-(1,3-oxazol-5-yl)phenyl]prop-2-enamide (isozyme IMPDH II IC50: 28 nM) [Iwanowicz 2003]; 0.000028 mM for N-[2-(2-[[3-bromo-4-(1,3-oxazol-5-yl)phenyl]amino]-1,3-oxazol-5-yl)phenyl]-3-hydroxy-N-methylpropanamide (isozyme IMPDH II IC50: 28 nM) [Iwanowicz 2003]; 0.000041 mM for 2-hydroxy-N-[2-(2-[[3-methoxy-4-(1,3-oxazol-4-yl)phenyl]amino]-1,3-oxazol-5-yl)phenyl]-N-methylacetamide (isozyme IMPDH II IC50: 41 nM) [Iwanowicz 2003]; 0.000043 mM for 1-[3-chloro-4-(1,3-oxazol-5-yl)phenyl]-3-(3-methylphenyl)urea (isozyme IMPDH II IC50: 43 nM) [Iwanowicz 2003]; 0.000045 mM for N-methyl-N-[2-(2-[[3-methyl-4-(1,3-oxazol-5-yl)phenyl]amino]-1,3-oxazol-5-yl)phenyl]-3-morpholin-4-ylpropanamide (isozyme IMPDH II IC50: 45 nM) [Iwanowicz 2003]; 0.000047 mM for N-[2-(2-[[3-(chloromethyl)-4-(1,3-oxazol-5-yl)phenyl]amino]-1,3-oxazol-5-yl)phenyl]-N-methyl-3-morpholin-4-ylpropanamide (isozyme IMPDH II IC50: 47 nM) [Iwanowicz 2003]; 0.000048 mM for N-[2-(2-[[3-chloro-4-(1,3-oxazol-5-yl)phenyl]amino]-1,3-oxazol-5-yl)phenyl]-3-hydroxy-N-methylpropanamide (isozyme IMPDH II IC50: 48 nM) [Iwanowicz 2003]; 0.00005 mM for N-[3-bromo-4-(1,3-oxazol-5-yl)phenyl]-N'-tert-butylethanediamide (isozyme IMPDH II IC50: 50 nM) [Iwanowicz 2003]
IC50 in Homo sapiens: 0.000055 mM for N-tert-butyl-N'-[3-chloro-4-(1,3-oxazol-5-yl)phenyl]ethanediamide (isozyme IMPDH II IC50: 55 nM) [Iwanowicz 2003]; 0.000057 mM for N-[3-methoxy-4-(1,3-oxazol-4-yl)phenyl]-5-phenyl-1,3-oxazol-2-amine (isozyme IMPDH II IC50: 57 nM) [Iwanowicz 2003]; 0.000076 mM for N-[3-methoxy-4-(1,3-oxazol-5-yl)phenyl]-N'-methyl-6-phenyl-1,3,5-triazine-2,4-diamine (isozyme IMPDH II IC50: 76 nM) [Iwanowicz 2003]; 0.000088 mM for N-[3-chloro-4-(1,3-oxazol-5-yl)phenyl]-5-phenyl-1,3-oxazol-2-amine (isozyme IMPDH II IC50: 88 nM) [Iwanowicz 2003]; 0.000091 mM for N-[2-(2-[[3-methoxy-4-(1,3-oxazol-4-yl)phenyl]amino]-1,3-oxazol-5-yl)phenyl]-N-methyl-2-morpholin-4-ylacetamide (isozyme IMPDH II IC50: 91 nM) [Iwanowicz 2003]; 0.0001 mM for 3-hydroxy-N-methyl-N-[2-(2-[[3-methyl-4-(1,3-oxazol-5-yl)phenyl]amino]-1,3-oxazol-5-yl)phenyl]propanamide (isozyme IMPDH II IC50: 100 nM) [Iwanowicz 2003]; 0.00019 mM for N-[3-methoxy-4-(1,3-oxazol-2-yl)phenyl]-5-phenyl-1,3-oxazol-2-amine (isozyme IMPDH II IC50: 190 nM) [Iwanowicz 2003]; 0.00021 mM for 7-methoxy-6-(1,3-oxazol-4-yl)-2-phenylquinolin-4(1H)-one (isozyme IMPDH II IC50: 210 nM) [Iwanowicz 2003]; 0.00024 mM for 2-cyano-1-[3-methoxy-4-(1,3-oxazol-5-yl)phenyl]-3-phenylguanidine (isozyme IMPDH II IC50: 240 nM) [Iwanowicz 2003]; 0.00031 mM for N-[2-(2-[[3-ethyl-4-(1,3-oxazol-5-yl)phenyl]amino]-1,3-oxazol-5-yl)phenyl]-3-hydroxy-N-methylpropanamide (isozyme IMPDH II IC50: 310 nM) [Iwanowicz 2003]; 0.00034 mM for N-[3-chloro-4-(1,3-oxazol-5-yl)phenyl]-N'-methyl-6-phenyl-1,3,5-triazine-2,4-diamine (isozyme IMPDH II IC50: 340 nM) [Iwanowicz 2003]; 0.00041 mM for N-[3-methoxy-4-(1H-1,2,4-triazol-1-yl)phenyl]-5-phenyl-1,3-oxazol-2-amine (isozyme IMPDH II IC50: 410 nM) [Iwanowicz 2003]; 0.0005 mM for 1-[4-(4-methyl-1,3-oxazol-5-yl)phenyl]-3-(3-methylphenyl)urea (isozyme IMPDH II IC50: 500 nM) [Iwanowicz 2003]; 0.00064 mM for 1-(3-methylphenyl)-3-[4-(1,3-oxazol-5-yl)phenyl]urea (isozyme IMPDH II IC50: 640 nM) [Iwanowicz 2003]; 0.0016 mM for 2-(1,3-oxazol-5-yl)-5-[(5-phenyl-1,3-oxazol-2-yl)amino]phenol (isozyme IMPDH II IC50: 0.0016 mM) [Iwanowicz 2003]; 0.0016 mM for N-[2-chloro-5-methoxy-4-(1,3-oxazol-5-yl)phenyl]-5-phenyl-1,3-oxazol-2-amine (isozyme IMPDH II IC50: 0.0016 mM) [Iwanowicz 2003]; 0.0016 mM for N-[3-methoxy-4-(1,3-oxazol-4-yl)phenyl]-N'-methyl-6-phenyl-1,3,5-triazine-2,4-diamine (isozyme IMPDH II IC50: 0.0016 mM) [Iwanowicz 2003]; 0.002 mM for (2E)-3-furan-2-yl-N-[4-(4-methyl-1,3-oxazol-5-yl)phenyl]prop-2-enamide (isozyme IMPDH II IC50: 0.002 mM) [Iwanowicz 2003]
IC50 in Homo sapiens: 0.002 mM for N-[3-methoxy-4-(2-methyl-1,3-oxazol-5-yl)phenyl]-5-phenyl-1,3-oxazol-2-amine (isozyme IMPDH II IC50: 0.002 mM) [Iwanowicz 2003]; 0.002 mM for N-[4-(2,4-dimethyl-1,3-oxazol-5-yl)phenyl]-5-phenyl-1,3-oxazol-2-amine (isozyme IMPDH II IC50: 0.002 mM) [Iwanowicz 2003]; 0.005 mM for N-[4-(1,3-oxazol-5-yl)phenyl]-5-phenyl-1,3-oxazol-2-amine (isozyme IMPDH II IC50: 0.005 mM) [Iwanowicz 2003]; 0.005 mM for N-[2-fluoro-5-methoxy-4-(1,3-oxazol-5-yl)phenyl]-5-phenyl-1,3-oxazol-2-amine (isozyme IMPDH II IC50: 0.005 mM) [Iwanowicz 2003]; 0.005 mM for N-[2-chloro-3-methoxy-4-(1,3-oxazol-5-yl)phenyl]-5-phenyl-1,3-oxazol-2-amine (isozyme IMPDH II IC50: 0.005 mM) [Iwanowicz 2003]; 0.005 mM for N-tert-butyl-N'-[4-(1,3-oxazol-5-yl)phenyl]ethanediamide (isozyme IMPDH II IC50: 0.005 mM) [Iwanowicz 2003]; 0.005 mM for N-methyl-N'-[4-(1,3-oxazol-5-yl)phenyl]-6-phenyl-1,3,5-triazine-2,4-diamine (isozyme IMPDH II IC50: 0.005 mM) [Iwanowicz 2003]; 0.005 mM for N-methyl-N'-[4-(4-methyl-1,3-oxazol-5-yl)phenyl]-6-phenyl-1,3,5-triazine-2,4-diamine (isozyme IMPDH II IC50: 0.005 mM) [Iwanowicz 2003]; 0.005 mM for N-tert-butyl-N'-[4-(4-methyl-1,3-oxazol-5-yl)phenyl]ethanediamide (isozyme IMPDH II IC50: 0.005 mM) [Iwanowicz 2003]; 0.005 mM for N-[4-(4-methyl-1,3-oxazol-5-yl)phenyl]-5-phenyl-1,3-oxazol-2-amine (isozyme IMPDH II IC50: 0.005 mM) [Iwanowicz 2003]; 0.005 mM for N-[3-methoxy-4-(4-methyl-1,3-oxazol-5-yl)phenyl]-5-phenyl-1,3-oxazol-2-amine (isozyme IMPDH II IC50: 0.005 mM) [Iwanowicz 2003]; 0.005 mM for N-[4-(1,3-oxazol-4-yl)phenyl]-5-phenyl-1,3-oxazol-2-amine (isozyme IMPDH II IC50: 0.005 mM) [Iwanowicz 2003]; 0.005 mM for N-[3-methyl-4-(1,3-oxazol-4-yl)phenyl]-5-phenyl-1,3-oxazol-2-amine (isozyme IMPDH II IC50: 0.005 mM) [Iwanowicz 2003]; 0.005 mM for N-[3-chloro-4-(1,3-oxazol-4-yl)phenyl]-5-phenyl-1,3-oxazol-2-amine (isozyme IMPDH II IC50: 0.005 mM) [Iwanowicz 2003]; 0.01 mM for N-[3-ethoxy-4-(1,3-oxazol-5-yl)phenyl]-5-phenyl-1,3-oxazol-2-amine (isozyme IMPDH II IC50: 0.010 mM) [Iwanowicz 2003]; 0.000006 mM for VX-148 (isozyme IMPDH II IC50: 6 nM) [Dhar 2003]; 0.000011 mM for VX-497 (isozyme IMPDH II IC50: 11 nM) [Dhar 2003]; 0.000015 mM for Mycophenolic acid (isozyme IMPDH II IC50: 15 nM) [Dhar 2003]; 0.000016 mM for BMS-337197 (isozyme IMPDH II IC50: 16 nM) [Dhar 2003]; 0.000033-0.00042 mM for 3-cyanoindole-based inhibitors (synthesis and initial structureactivity relationships of 3-cyanoindole-based inhibitors with isozyme IMPDH II, IC50: 33-420 nM, comparison to other inhibitor structural classes, overview) [Dhar 2003]
IC50 in Homo sapiens: 0.000005-0.00016 mM for 3-phenyl quinolone derivatives (several, isozyme IMPDH II IC50: 5-160 nM, overview) [Watterson 2003]; 0.000008 mM for 7-methoxy-6-(1,3-oxazol-5-yl)-2-phenylquinolin-4(1H)-one (isozyme IMPDH II IC50: 8 nM) [Watterson 2003]; 0.000009 mM for 7-methoxy-6-(1,3-oxazol-5-yl)-2-thiophen-3-ylquinolin-4(1H)-one (isozyme IMPDH II IC50: 9 nM) [Watterson 2003]; 0.000014 mM for Mycophenolic acid (potent, uncompetitive, reversible, inhibits both isozymes, prodrug is mycophenolate mofetil, isozyme IMPDH II IC50: 14 nM) [Watterson 2003]; 0.000032 mM for 2-furan-3-yl-7-methoxy-6-(1,3-oxazol-5-yl)quinolin-4(1H)-one (isozyme IMPDH II IC50: 32 nM) [Watterson 2003]; 0.000034 mM for 7-methoxy-6-(1,3-oxazol-5-yl)-2-(1,3-thiazol-4-yl)quinolin-4(1H)-one (isozyme IMPDH II IC50: 34 nM) [Watterson 2003]; 0.000043 mM for 7-methoxy-6-(1,3-oxazol-5-yl)-2-pyridin-2-ylquinolin-4(1H)-one (isozyme IMPDH II IC50: 43 nM) [Watterson 2003]; 0.000046 mM for 7-methoxy-6-(1,3-oxazol-5-yl)-2-pyridin-4-ylquinolin-4(1H)-one (isozyme IMPDH II IC50: 46 nM) [Watterson 2003]; 0.000063 mM for 7-methoxy-6-(1,3-oxazol-5-yl)-2-thiophen-2-ylquinolin-4(1H)-one (isozyme IMPDH II IC50: 63 nM) [Watterson 2003]; 0.000065 mM for 7-methoxy-3-methyl-6-(1,3-oxazol-5-yl)-2-phenylquinolin-4(1H)-one (isozyme IMPDH II IC50: 65 nM) [Watterson 2003]; 0.00007 mM for 7-methoxy-6-(1,3-oxazol-5-yl)-2-pyridin-3-ylquinolin-4(1H)-one (isozyme IMPDH II IC50: 70 nM) [Watterson 2003]; 0.00011 mM for 7-methoxy-2-methyl-6-(1,3-oxazol-5-yl)quinolin-4(1H)-one (isozyme IMPDH II IC50: 110 nM) [Watterson 2003]; 0.00018 mM for 2-benzyl-7-methoxy-6-(1,3-oxazol-5-yl)quinolin-4(1H)-one (isozyme IMPDH II IC50: 180 nM) [Watterson 2003]; 0.0002 mM for 2-(dimethylamino)-7-methoxy-6-(1,3-oxazol-5-yl)quinolin-4(1H)-one (isozyme IMPDH II IC50: 200 nM) [Watterson 2003]; 0.00022 mM for 7-methoxy-2-(methylamino)-6-(1,3-oxazol-5-yl)quinolin-4(1H)-one (isozyme IMPDH II IC50: 220 nM) [Watterson 2003]; 0.0003 mM for 7-methoxy-6-(1,3-oxazol-5-yl)quinolin-4(1H)-one (isozyme IMPDH II IC50: 300 nM) [Watterson 2003]; 0.01 mM for 2-tert-butyl-7-methoxy-6-(1,3-oxazol-5-yl)quinolin-4(1H)-one (isozyme IMPDH II IC50: 0.01 mM) [Watterson 2003]; 0.000035 mM for 1-tert-butyl 5-methyl (3S,5R)-7'-methoxy-3'-methyl-6'-(1,3-oxazol-5-yl)-4'-oxo-3',4'-dihydro-1H,1'H-spiro[pyrrolidine-3,2'-quinazoline]-1,5-dicarboxylate (IC50: 35 nM, isozyme IMPDH II) [Birch 2005]; 0.000035 mM for 1-tert-butyl 5-methyl (3R,5R)-7'-methoxy-3'-methyl-6'-(1,3-oxazol-5-yl)-4'-oxo-3',4'-dihydro-1H,1'H-spiro[pyrrolidine-3,2'-quinazoline]-1,5-dicarboxylate (IC50: 35 nM, isozyme IMPDH II) [Birch 2005]
IC50 in Homo sapiens: 0.000049 mM for 7-methoxy-2,3-dimethyl-6-(1,3-oxazol-5-yl)-2-[(E)-2-phenylethenyl]-2,3-dihydroquinazolin-4(1H)-one (IC50: 49 nM, isozyme IMPDH II) [Birch 2005]; 0.000096 mM for 7'-methoxy-3'-methyl-6'-(1,3-oxazol-5-yl)-4,6-dihydro-1'H-spiro[cyclopenta[b]thiophene-5,2'-quinazolin]-4'(3'H)-one (IC50: 96 nM, isozyme IMPDH II) [Birch 2005]; 0.000104 mM for 7-methoxy-3-methyl-6-(1,3-oxazol-5-yl)quinazoline-2,4(1H,3H)-dione (IC50: 104 nM, isozyme IMPDH II) [Birch 2005]; 0.000104 mM for tert-butyl 7'-methoxy-3'-methyl-6'-(1,3-oxazol-5-yl)-4'-oxo-3',4'-dihydro-1H,1'H-spiro[pyrrolidine-3,2'-quinazoline]-1-carboxylate (IC50: 104 nM, isozyme IMPDH II) [Birch 2005]; 0.000192 mM for 7-methoxy-2,2,3-trimethyl-6-(1,3-oxazol-5-yl)-2,3-dihydroquinazolin-4(1H)-one (IC50: 192 nM, isozyme IMPDH II) [Birch 2005]; 0.0003 mM for 7-methoxy-2,2-dimethyl-6-(1,3-oxazol-5-yl)-3-(2-pyridin-4-ylethyl)-2,3-dihydroquinazolin-4(1H)-one (IC50: 300 nM, isozyme IMPDH II) [Birch 2005]; 0.000328 mM for 7'-methoxy-3'-methyl-6'-(1,3-oxazol-5-yl)-1'H-spiro[cyclopentane-1,2'-quinazolin]-4'(3'H)-one (IC50: 328 nM, isozyme IMPDH II) [Birch 2005]; 0.000526 mM for 7'-methoxy-3'-methyl-6'-(1,3-oxazol-5-yl)-2,3,5,6-tetrahydro-1'H-spiro[pyran-4,2'-quinazolin]-4'(3'H)-one (IC50: 526 nM, isozyme IMPDH II) [Birch 2005]; 0.000948 mM for 1-tert-butyl 5-methyl (3R,5S)-7'-methoxy-3'-methyl-6'-(1,3-oxazol-5-yl)-4'-oxo-3',4'-dihydro-1H,1'H-spiro[pyrrolidine-3,2'-quinazoline]-1,5-dicarboxylate (IC50: 948 nM, isozyme IMPDH II) [Birch 2005]; 0.045 mM for N,N-diethyl-7'-methoxy-3'-methyl-6'-(1,3-oxazol-5-yl)-4'-oxo-3',4'-dihydro-1H,1'H-spiro[pyrrolidine-3,2'-quinazoline]-1-carboxamide (IC50: 0.045 mM, isozyme IMPDH II) [Birch 2005]; 0.051 mM for N-(2,4-difluorophenyl)-7'-methoxy-N,3'-dimethyl-6'-(1,3-oxazol-5-yl)-4'-oxo-3',4'-dihydro-1H,1'H-spiro[pyrrolidine-3,2'-quinazoline]-1-carboxamide (IC50: 0.051 mM, isozyme IMPDH II) [Birch 2005]; 0.064 mM for 7'-methoxy-N,3'-dimethyl-6'-(1,3-oxazol-5-yl)-4'-oxo-N-phenyl-3',4'-dihydro-1H,1'H-spiro[pyrrolidine-3,2'-quinazoline]-1-carboxamide (IC50: 0.064 mM, isozyme IMPDH II) [Birch 2005]; 0.068 mM for 7'-methoxy-3'-methyl-6'-(1,3-oxazol-5-yl)-1-(piperidin-1-ylcarbonyl)-1'H-spiro[pyrrolidine-3,2'-quinazolin]-4'(3'H)-one (IC50: 0.068 mM, isozyme IMPDH II) [Birch 2005]; 0.071 mM for 7'-methoxy-3'-methyl-N,N-bis(1-methylethyl)-6'-(1,3-oxazol-5-yl)-4'-oxo-3',4'-dihydro-1H,1'H-spiro[pyrrolidine-3,2'-quinazoline]-1-carboxamide (IC50: 0.071 mM, isozyme IMPDH II) [Birch 2005]
IC50 in Homo sapiens: 0.079 mM for N,7'-dimethoxy-N,3'-dimethyl-6'-(1,3-oxazol-5-yl)-4'-oxo-3',4'-dihydro-1H,1'H-spiro[pyrrolidine-3,2'-quinazoline]-1-carboxamide (IC50: 0.079 mM, isozyme IMPDH II) [Birch 2005]; 0.08 mM for ethyl 7'-methoxy-3'-methyl-6'-(1,3-oxazol-5-yl)-4'-oxo-3',4'-dihydro-1H,1'H-spiro[pyrrolidine-3,2'-quinazoline]-1-carboxylate (IC50: 0.08 mM, isozyme IMPDH II) [Birch 2005]; 0.094 mM for 1-(2,2-dimethylpropanoyl)-7'-methoxy-3'-methyl-6'-(1,3-oxazol-5-yl)-1'H-spiro[pyrrolidine-3,2'-quinazolin]-4'(3'H)-one (IC50: 0.094 mM, isozyme IMPDH II) [Birch 2005]; 0.119 mM for N-ethyl-7'-methoxy-3'-methyl-6'-(1,3-oxazol-5-yl)-4'-oxo-3',4'-dihydro-1H,1'H-spiro[pyrrolidine-3,2'-quinazoline]-1-carboxamide (IC50: 0.119 mM, isozyme IMPDH II) [Birch 2005]; 0.393 mM for 7'-methoxy-3'-methyl-6'-(1,3-oxazol-5-yl)-4'-oxo-N-phenyl-3',4'-dihydro-1H,1'H-spiro[pyrrolidine-3,2'-quinazoline]-1-carboxamide (IC50: 0.393 mM, isozyme IMPDH II) [Birch 2005]; 0.000303 mM for 7-methoxy-6-(1,3-oxazol-5-yl)-2-thioxo-2,3-dihydroquinazolin-4(1H)-one (IC50: 303 nM) [Buckley 2005]; 0.000343 mM for 2-methyl-3-(pyrid-4-yl)indole (IC50: 343 nM) [Beevers 2006]; 0.00115 mM for 4-pyridylindole (IC50: 0.00115 mM) [Beevers 2006]; 0.0082 mM for BMS-337197 (IC50: 0.0082 mM) [Beevers 2006]; 0.000011 mM for Mycophenolic acid (isozyme IMPDH II IC50: 11 nM, potent, uncompetitive inhibition, immunosuppressive drug, prodrug is mycophenolate mofetil) [Watkins 2006]; 0.000013 mM for (2-[[(2E)-4-(6-ethyl-4-hydroxy-7-methyl-3-oxo-1,3-dihydro-2-benzofuran-5-yl)-2-methylbut-2-en-1-yl]amino]ethyl)phosphonic acid (isozyme IMPDH II IC50: 13 nM) [Watkins 2006]; 0.00002 mM for [(3E)-5-(6-ethyl-4-hydroxy-7-methyl-3-oxo-1,3-dihydro-2-benzofuran-5-yl)-3-methylpent-3-en-1-yl]phosphonic acid (isozyme IMPDH II IC50: 20 nM) [Watkins 2006]; 0.000023 mM for ([[(2E)-4-(6-ethyl-4-hydroxy-7-methyl-3-oxo-1,3-dihydro-2-benzofuran-5-yl)-2-methylbut-2-en-1-yl]oxy]methyl)phosphonic acid (isozyme IMPDH II IC50: 23 nM) [Watkins 2006]; 0.000024 mM for (2-[[(2E)-4-(6-ethyl-4-hydroxy-7-methyl-3-oxo-1,3-dihydro-2-benzofuran-5-yl)-2-methylbut-2-en-1-yl](sulfamoyl)amino]ethyl)phosphonic acid (isozyme IMPDH II IC50: 24 nM) [Watkins 2006]; 0.000068 mM for (2-[[(2E)-4-(6-ethyl-4-hydroxy-7-methyl-3-oxo-1,3-dihydro-2-benzofuran-5-yl)-2-methylbut-2-en-1-yl](methylsulfonyl)amino]ethyl)phosphonic acid (isozyme IMPDH II IC50: 68 nM) [Watkins 2006]; 0.000086 mM for [(4E)-6-(4-hydroxy-6-methoxy-7-methyl-3-oxo-1,3-dihydro-2-benzofuran-5-yl)-4-methylhex-4-en-1-yl]phosphonic acid (isozyme IMPDH II IC50: 86 nM) [Watkins 2006]

Enzyme: EC 1.1.1.205: IMP dehydrogenase.

References:
[Weber 1989] Weber, G.; Yamaji, Y.; Olah, E.; Natsumeda, Y.; Jayaram, H.N.; Lapis, E.; Zhen, W.; Prajda, N.; Hoffman, R.; Tricot, G.J. Clinical and molecular impact of inhibition of IMP dehydrogenase activity by tiazofurin (1989), Adv. Enzyme Regul., 28, 335-356.
[Yamada 1990] Yamada, Y.; Goto, H.; Yoshino, M.; Ogasawara, N. IMP dehydrogenase and action of antimetabolites in human cultured blast cells (1990), Biochim. Biophys. Acta, 1051, 209-214.
[Holmes 1974] Holmes, E.W.; Pehlke, D.M.; Kelley, W.N. Human IMP dehydrogenase. Kinetics and regulatory properties (1974), Biochim. Biophys. Acta, 364, 209-217.
[Farazi 1997] Farazi, t.; Leichman, J.; Harris, T.; Cahoon, M.; Hedstrom, L. Isolation and characterization onf mycophenolic acid-resistant mutants of inosine-5'-monophosphate dehydrogenase (1997), J. Biol. Chem., 272, 961-965.
[Digits J.A.; Hedstrom L. 1999] Digits J.A.; Hedstrom L. Species-specific inhibition of inosine 5'-monophosphate dehydrogenase by mycophenolic acid (1999), Biochemistry, 38, 15388-15397.
[Mortimer 2005] Mortimer, S.E.; Hedstrom, L. Autosomal dominant retinitis pigmentosa mutations in inosine 5-monophosphate dehydrogenase type I disrupt nucleic acid binding (2005), Biochem. J., 390, 41-47.
[Franchetti 2005] Franchetti, P.; Cappellacci, L.; Pasqualini, M.; Petrelli, R.; Jayaprakasan, V.; Jayaram, H.N.; Boyd, D.B.; Jain, M.D.; Grifantini, M. Synthesis, conformational analysis, and biological activity of new analogues of thiazole-4-carboxamide adenine dinucleotide (TAD) as IMP dehydrogenase inhibitors (2005), Bioorg. Med. Chem., 13, 2045-2053.
[Iwanowicz 2003] Iwanowicz, E.J.; Watterson, S.H.; Guo, J.; Pitts, W.J.; Dhar, T.G.M.; Shen, Z.; Chen, P.; Gu, H.H.; Fleener, C.A.; Rouleau, K.A.; Cheney, D.L.; Townsend, R.M.; Hollenbaugh, D.M. Inhibitors of inosine monophosphate dehydrogenase: SARs about the N-[3-methoxy-4-(5-oxazolyl)phenyl] moiety (2003), Bioorg. Med. Chem. Lett., 13, 2059-2063.
[Dhar 2003] Dhar, T.G.M.; Shen, Z.; Gu, H.H.; Chen, P.; Norris, D.; Watterson, S.H.; Ballentine, S.K.; Fleener, C.A.; Rouleau, K.A.; Barrish, J.C.; Townsend, R.; Hollenbaugh, D.L.; Iwanowicz, E.J. 3-Cyanoindole-based inhibitors of inosine monophosphate dehydrogenase: synthesis and initial structureactivity relationships (2003), Bioorg. Med. Chem. Lett., 13, 3557-3560.
[Watterson 2003] Watterson,S.H.; Carlsen, M.; Dhar, T.G.M.; Shen, Z.; Pitts, W.J.; Guo, J.; Gu, H.H.; Norris, D.; Chorba, J.; Chen, P.; Cheney, D.; Witmer, M.; Fleener, C.A.; Rouleau, K.; Townsend, R.; Hollenbaugh D.L.; Iwanowicz, E.J. Novel inhibitors of IMPDH: a highly potent and selective quinolone-based series (2003), Bioorg. Med. Chem. Lett., 13, 543-546.
[Birch 2005] Birch, H.L.; Buckley, G.M.; Davies, N.; Dyke, H.J.; Frost, E.J.; Gilbert, P.J.; Hannah, D.R.; Haughan, A.F.; Madigan, M.J.; Morgan, T.; Pitt, W.R.; Ratcliffe, A.J.; Ray, N.C.; Richard, M.D.; Sharpe, A.; Taylor, A.J.; Whitworth, J.M.; Williams, S.C. Novel 7-methoxy-6-oxazol-5-yl-2,3-dihydro-1H-quinazolin-4-ones as IMPDH inhibitors (2005), Bioorg. Med. Chem. Lett., 15, 5335-5339.
[Buckley 2005] Buckley, G.M.; Davies, N.; Dyke, H.J.; Gilbert, P.J.; Hannah, D.R.; Haughan, A.F.; Hunt, C.A.; Pitt, W.R.; Profit, R.H.; Ray, N.C.; Richard, M.D.; Sharpe, A.; Taylor, A.J.; Whitworth, J.M.; Williams, S.C. Quinazolinethiones and quinazolinediones, novel inhibitors of inosine monophosphate dehydrogenase: synthesis and initial structure-activity relationships (2005), Bioorg. Med. Chem. Lett., 15, 751-754.
[Beevers 2006] Beevers, R.E.; Buckley, G.M.; Davies, N.; Fraser, J.L.; Galvin, F.C.; Hannah, D.R.; Haughan, A.F.; Jenkins, K.; Mack, S.R.; Pitt, W.R.; Ratcliffe, A.J.; Richard, M.D.; Sabin, V.; Sharpe, A.; Williams, S.C. Low molecular weight indole fragments as IMPDH inhibitors (2006), Bioorg. Med. Chem. Lett., 16, 2535-2538.
[Watkins 2006] Watkins, W.J.; Chen, J.M.; Cho, A.; Chong, L.; Collins, N.; Fardis, M.; Huang, W.; Hung, M.; Kirschberg, T.; Lee, W.A.; Liu, X.; Thomas, W.; Xu, J.; Zeynalzadegan, A.; Zhang, J. Phosphonic acid-containing analogues of mycophenolic acid as inhibitors of IMPDH (2006), Bioorg. Med. Chem. Lett., 16, 3479-3483.
[Rejman 2006] Rejman, D.; Olesiak, M.; Chen, L.; Patterson, S.E.; Wilson, D.; Jayaram, H.N.; Hedstrom, L.; Pankiewicz, K.W. Novel methylenephosphophosphonate analogues of mycophenolic adenine dinucleotide. Inhibition of inosine monophosphate dehydrogenase (2006), J. Med. Chem., 49, 5018-5022.
[Vethe 2006] Vethe, N.T.; Mandla, R.; Line, P.D.; Midtvedt, K.; Hartmann, A.; Bergan, S. Inosine monophosphate dehydrogenase activity in renal allograft recipients during mycophenolate treatment (2006), Scand. J. Clin. Lab. Invest., 66, 31-44.
[Chen 2008] Chen, L.; Petrelli, R.; Olesiak, M.; Wilson, D.J.; Labello, N.P.; Pankiewicz, K.W. Bis(sulfonamide) isosters of mycophenolic adenine dinucleotide analogues: Inhibition of inosine monophosphate dehydrogenase (2008), Bioorg. Med. Chem., 16, 7462-7469.
[Chen 2007a] Chen, L.; Gao, G.; Felczak, K.; Bonnac, L.; Patterson, S.E.; Wilson, D.; Bennett, E.M.; Jayaram, H.N.; Hedstrom, L.; Pankiewicz, K.W. Probing binding requirements of type I and type II isoforms of inosine monophosphate dehydrogenase with adenine-modified nicotinamide adenine dinucleotide analogues (2007), J. Med. Chem., 50, 5743-5751.
[Chen 2007b] Chen, L.; Wilson, D.; Jayaram, H.N.; Pankiewicz, K.W. Dual inhibitors of inosine monophosphate dehydrogenase and histone deacetylases for cancer treatment (2007), J. Med. Chem., 50, 6685-6691.
[Wang 2007] Wang, J.; Zeevi, A.; Webber, S.; Girnita, D.M.; Addonizio, L.; Selby, R.; Hutchinson, I.V.; Burckart, G.J. A novel variant L263F in human inosine 5-monophosphate dehydrogenase 2 is associated with diminished enzyme activity (2007), Pharmacogenet. Genomics, 17, 283-290.
[Pimkin 2009a] Pimkin, M.; Markham, G. Inosine 5-monophosphate dehydrogenase (2009), Adv. Enzymol. Relat. Areas Mol. Biol., 76, 1-53.
[Hedstrom 2009] Hedstrom, L. IMP dehydrogenase: Structure, mechanism, and inhibition (2009), Chem. Rev., 109, 2903-2928.
[Gensburger 2009] Gensburger, O.; Picard, N.; Marquet, P. Effect of mycophenolate acyl-glucuronide on human recombinant type 2 inosine monophosphate dehydrogenase (2009), Clin. Chem., 55, 986-993.
[Shu 2008] Shu, Q.; Nair, V. Inosine monophosphate dehydrogenase (IMPDH) as a target in drug discovery (2008), Med. Res. Rev., 28, 219-232.
[Chen 2010] Chen, L.; Wilson, D.J.; Xu, Y.; Aldrich, C.C.; Felczak, K.; Sham, Y.Y.; Pankiewicz, K.W. Triazole-linked inhibitors of inosine monophosphate dehydrogenase from human and Mycobacterium tuberculosis (2010), J. Med. Chem., 53, 4768-4778.
[Lee 2020] Lee, S.; Ku, A.F.; Vippila, M.R.; Wang, Y.; Zhang, M.; Wang, X.; Hedstrom, L.; Cuny, G.D. Mycophenolic anilides as broad specificity inosine-5-monophosphate dehydrogenase (IMPDH) inhibitors (2020), Bioorg. Med. Chem. Lett., 30, 127543 .
[Yu 2019] Yu, R.; Kim, Y.; Maltseva, N.; Braunstein, P.; Joachimiak, A.; Hedstrom, L. Oxanosine monophosphate is a covalent inhibitor of inosine 5'-monophosphate dehydrogenase (2019), Chem. Res. Toxicol., 32, 456-466 .